Calcium-binding mitochondrial carrier protein SCaMC-3 (gene SLC25A23, UniProt Q9BV35, HMDBP07994, locus 19p13.3); also called Mitochondrial ATP-Mg/Pi carrier protein 2, Mitochondrial Ca(2+)-dependent solute carrier protein 2, Small calcium-binding mitochondrial carrier protein 3, Solute carrier family 25 member 23

Organism: Homo sapiens
Location: Mitochondrion inner membrane; Multi-pass membrane protein
General function: Involved in transporter activity
Specific function: Calcium-dependent mitochondrial solute carrier. Mitochondrial solute carriers shuttle metabolites, nucleotides, and cofactors through the mitochondrial inner membrane. May act as a ATP-Mg/Pi exchanger that mediates the transport of Mg-ATP in exchange for phosphate, catalyzing the net uptake or efflux of adenine nucleotides into or from the mitochondria.
Domains: Mito_carr (PF00153)

Associated metabolites:
Calcium

Gene Ontology:
Biological process: transmembrane transport
Cellular component: mitochondrial inner membrane; integral to membrane
Component: organelle membrane; mitochondrial inner membrane; organelle inner membrane; membrane; cell part
Function: cation binding; metal ion binding; binding; ion binding; calcium ion binding; transporter activity
Molecular function: calcium ion binding
Process: transport; establishment of localization; transmembrane transport

References:
PMID 14702039, PMID 15489334, PMID 15054102, PMID 15123600, PMID 15716113, PMID 15801905